A compound

## Properties
* Formula: C21H36O2
* Exact mass: 320.2715
* Mol weight: 320.51

The compound described above: 11,17-Dimethyl-5alpha-androstane-11beta,17beta-diol
KEGG compound C15047

## Cross-references
* PubChem: 17396044
* ChEBI: 79567
* J-GLOBAL: J2.791.769K
